EC 2.7.7.49: RNA-directed DNA polymerase (BRENDA) (part 8 of 10)
Reaction: a 2'-deoxyribonucleoside 5'-triphosphate + DNAn = diphosphate + DNAn+1

Protein in Hepatitis B virus: studied in [Lin 2005, Bottecchia 2008, Pandeya 2011]
Natural substrates and products in Hepatitis B virus: deoxynucleoside triphosphate + DNAn -> diphosphate + DNAn+1 [Pandeya 2011]
Substrates and products in Hepatitis B virus: deoxynucleoside triphosphate + DNAn -> diphosphate + DNAn+1 [Lin 2005, Bottecchia 2008]; deoxynucleoside triphosphate + DNAn -> diphosphate + DNAn+1 (poly(dA)/oligo(dT)12-18 and poly(rA)/oligo(dT)12-18 as template-primers) [Pandeya 2011]
Metals and ions in Hepatitis B virus: Mg2+ (required) [Pandeya 2011]
Inhibitors (-) in Hepatitis B virus: lamivudine [Bottecchia 2008]
Function in Hepatitis B virus: the purified recombinant reverse transcriptase domain is a stable protein and shows a low selective polymerase activity, substrate binding by computational molecular modeling, overview [Pandeya 2011]; physiological function (hepatitis B virus polymerase plays a critical role during HBV life cycle, and polymerase/reverse transcriptase activities are critical for HBV-pol during viral replication) [Pandeya 2011]
Variants in Hepatitis B virus: P306A (replication competency is reduced to 12.75% of the wild-type value) [Lin 2005]; P306D (replication competency is increased to 121.57% of the wild-type value) [Lin 2005]; P306E (replication competency is increased to 940.59% of the wild-type value) [Lin 2005]; P306F (replication competency is reduced to 41.18% of the wild-type value) [Lin 2005]; P306G (replication competency is reduced to 1.96% of the wild-type value) [Lin 2005]; P306L (replication competency is increased to 128.04% of the wild-type value) [Lin 2005]; P306R (replication competency is reduced to 20.26% of the wild-type value) [Lin 2005]; P306S (replication competency is reduced to 47.25% of the wild-type value) [Lin 2005]; P306T (replication competency is reduced to 4.5% of the wild-type value) [Lin 2005]; P306V (replication competency is increased to 152.75% of the wild-type value) [Lin 2005]; P306Y (replication competency is reduced to 10.98% of the wild-type value) [Lin 2005]; L180M (lamivudine-resistant mutant) [Bottecchia 2008]; M204V (lamivudine-resistant mutant) [Bottecchia 2008]
pH optimum in Hepatitis B virus: 7.4 (assay at) [Pandeya 2011]
Temperature optimum in Hepatitis B virus: 37 °C (assay at) [Pandeya 2011]
Cloning in Hepatitis B virus: expression of active polyhistidine-tagged reverse transcriptase domain, comprising residues 304-693, in an Escherichia coli/rabbit reticulocyte lysate coupled transcriptase-translation system [Pandeya 2011]
Purification in Hepatitis B virus: recombinant polyhistidine-tagged reverse transcriptase domain from Escherichia coli by nickel affinity chromatography [Pandeya 2011]
Names used in Hepatitis B virus: reverse transcriptase [Bottecchia 2008, Pandeya 2011]; HBV-pol [Pandeya 2011]; human hepatitis B virus polymerase [Pandeya 2011]; polymerase/reverse transcriptase [Pandeya 2011]; reverse transcriptase/RNA dependent DNA polymerase [Pandeya 2011]

Protein in Xenotropic MuLV-related virus: gag-pol (A1Z651) [Ndongwe 2012]
Natural substrates and products in Xenotropic MuLV-related virus: deoxynucleoside triphosphate + DNAn -> diphosphate + DNAn+1 [Ndongwe 2012]
Substrates and products in Xenotropic MuLV-related virus: deoxynucleoside triphosphate + DNAn -> diphosphate + DNAn+1 (Td26/50-Cy3-Pd18b) [Ndongwe 2012]
Metals and ions in Xenotropic MuLV-related virus: Mg2+ (required) [Ndongwe 2012]
Inhibitors (-) in Xenotropic MuLV-related virus: 2',3'-dehydro-2',3'-deoxythymidine triphosphate (i.e. stavudine triphosphate) [Ndongwe 2012]; 3'-azido-3'-deoxythymidine [Ndongwe 2012]; 4'-ethynyl-2-amino-2'-deoxyadenosine triphosphate [Ndongwe 2012]; 4'-ethynyl-2-fluoro-2'-deoxyadenosine triphosphate [Ndongwe 2012]; adefovir diphosphate [Ndongwe 2012]; lamivudine triphosphate [Ndongwe 2012]; the enzyme is highly susceptible to some nucleoside RT inhibitors, including translocation deficient RT inhibitors, but not to non-nucleoside RT inhibitors, e.g. TMC-125 and efavirenz, due to lack of two tyrosine residues involved in binding in enzymes from other virus [Ndongwe 2012]; Tenofovir [Ndongwe 2012]; tenofovir diphosphate [Ndongwe 2012]
IC50 in Xenotropic MuLV-related virus: 0.00014 mM for 4'-ethynyl-2-amino-2'-deoxyadenosine triphosphate (pH 7.8, 37°C) [Ndongwe 2012]; 0.00043 mM for 4'-ethynyl-2-fluoro-2'-deoxyadenosine triphosphate (pH 7.8, 37°C) [Ndongwe 2012]; 0.00077 mM for 2',3'-dehydro-2',3'-deoxythymidine triphosphate (pH 7.8, 37°C) [Ndongwe 2012]; 0.00092 mM for adefovir diphosphate (pH 7.8, 37°C) [Ndongwe 2012]; 0.0064 mM for tenofovir diphosphate (pH 7.8, 37°C) [Ndongwe 2012]; 0.021 mM for lamivudine triphosphate (pH 7.8, 37°C) [Ndongwe 2012]
KM in Xenotropic MuLV-related virus: steady-state kinetics of nucleotide incorporation and DNA binding affinity using pre-steady state kinetics, overview [Ndongwe 2012]
Function in Xenotropic MuLV-related virus: malfunction (kinetics of mismatch incorporation, overview) [Ndongwe 2012]; the enzyme is less efficient in DNA synthesis and in unblocking chain-terminated primers but has higher fidelity. Specifically the active site aspartates in motifs A and C, D150, D224, D225 in XMRV RT are conserved in the RT, molecular model of XMRV RT, overview [Ndongwe 2012]
Variants in Xenotropic MuLV-related virus: K103R (site-directed mutagenesis, the mutant is resistant to inhibition by tenofovir and 3'-azido-3'-deoxythymidine) [Ndongwe 2012]; Q190M (site-directed mutagenesis, the mutant is resistant to inhibition by tenofovir and 3'-azido-3'-deoxythymidine) [Ndongwe 2012]
pH optimum in Xenotropic MuLV-related virus: 7.8 (assay at) [Ndongwe 2012]
Temperature optimum in Xenotropic MuLV-related virus: 37 °C (assay at) [Ndongwe 2012]
Cloning in Xenotropic MuLV-related virus: His-tagged enzyme expression in Escherichia coli strain BL21-pLysS [Ndongwe 2012]
Purification in Xenotropic MuLV-related virus: recombinant His-tagged enzyme from Escherichia coli strain BL21-pLysS by nickel affinity chromatography and gel filtration [Ndongwe 2012]
Names used in Xenotropic MuLV-related virus: xenotropic murine leukemia virus-related virus reverse transcriptase [Ndongwe 2012]; XMRV RT [Ndongwe 2012]

Protein in feline immunodeficiency virus: studied in [Amacker 1995, Operario 2005, Baba 2008]
Substrates and products in feline immunodeficiency virus: deoxynucleoside triphosphate + DNAn -> diphosphate + DNAn+1 (RNA-dependent and DNA-dependent DNA polymerase activity. The p66/p51 heterodimer can perform strand displacement DNA synthesis of approximately 300 bases. The homodimer p66 alone can carry out limited strand displacement DNA synthesis, but this activity is stimulated by the p51 subunit at a molar ratio of one molecule of p55 to five molecules of p51. The homodimer p51 itself is unable to fill a small gap of 26 nucleotides in a double-stranded DNA substrate and is not active by itself in strand displacement DNA synthesis) [Amacker 1995]; dATP + DNAn -> diphosphate + DNAn+1 [Operario 2005]; dCTP + DNAn -> diphosphate + DNAn+1 [Operario 2005]; deoxynucleoside triphosphate + DNAn -> diphosphate + DNAn+1 [Operario 2005, Baba 2008]; dGTP + DNAn -> diphosphate + DNAn+1 [Operario 2005]; dTTP + poly(rA)/(dT)18 -> ? [Operario 2005]
Metals and ions in feline immunodeficiency virus: Mg2+ (5 mM, enzyme shows high activity in presence of) [Operario 2005]; Mn2+ (enzyme can effectively use Mn2+ at 0.05 mM) [Operario 2005]
Inhibitors (-) in feline immunodeficiency virus: 3'-azido-3'deoxythymidine 5'-triphosphate (IC50: 0.042 mM) [Operario 2005]; ddATP (0.015 mM) [Operario 2005]; lamivudine triphosphate [Operario 2005]; inhibition of feline immunodeficiency virus proviral DNA synthesis is not observed in cells expressing short hairpin RNA that targets the gag gene of feline immunodeficiency virus [Baba 2008]
IC50 in feline immunodeficiency virus: 0.042 mM for 3'-azido-3'deoxythymidine 5'-triphosphate (IC50: 0.042 mM) [Operario 2005]
KM in feline immunodeficiency virus: 0.000028 mM for dCTP [Operario 2005]; 0.000051 mM for dTTP [Operario 2005]; 0.00006 mM for dGTP [Operario 2005]; 0.000081 mM for dATP [Operario 2005]
kcat in feline immunodeficiency virus: 0.21 s-1 for dATP [Operario 2005]; 0.22 s-1 for dCTP [Operario 2005]; 0.28 s-1 for dTTP [Operario 2005]; 0.51 s-1 for dGTP [Operario 2005]
Subunits in feline immunodeficiency virus: the two subunits are cloned and functionally expressed in Escherichia coli. The recombinant proteins are enzymatically active as homodimers, p66 and p51, as well as a heterodimer p66/p51. The p66/p51 heterodimer can perform strand displacement DNA synthesis of appriximately 300 bases. The homodimer p66 alone can carry out limited strand displacement DNA synthesis, but this activity is stimulated by the p51 subunit at a molar ratio of one molecule of p55 to five molecules of p51. The homodimer p51 itself is unable to fill a small gap of 26 nucleotides in a double-stranded DNA substrate and is not active by itself in strand displacement DNA synthesis [Amacker 1995]
Cloning in feline immunodeficiency virus: the two subunits are cloned and functionally expressed in Escherichia coli. The recombinant proteins are enzymatically active as homodimers, p66 and p51, as well as a heterodimer p66/p51 [Amacker 1995]
Names used in feline immunodeficiency virus: FIV RT [Operario 2005]; reverse transcriptase [Baba 2008]

Protein in Thermotoga petrophila: studied in [Sano 2012]
Natural substrates and products in Thermotoga petrophila: deoxynucleoside triphosphate + DNAn -> diphosphate + DNAn+1 [Sano 2012]; DNA-dependent DNA polymerase commonly accepts DNA and dNTP and excludes RNA and rNTP, but some enzyme mutants also show RNA-dependent DNA polymerase activity as reverse transcriptases, overview. Reverse transcriptase is the enzyme that catalyzes DNA polymerization using RNA as a template, i.e. RNA-dependent DNA polymerase, see for EC 2.7.7.49 [Sano 2012]
Substrates and products in Thermotoga petrophila: deoxynucleoside triphosphate + DNAn -> diphosphate + DNAn+1 (RNA-dependent DNA polymerase activity by enzyme mutants T326A, L329A, Q384A, F388A, M408A, Y438A, L329A/Q384A, L329A/Y438A, and Q384A/Y438A, not by the wild-type enzyme) [Sano 2012]
Metals and ions in Thermotoga petrophila: Mg2+ (required) [Sano 2012]
Specific activity in Thermotoga petrophila: quantitative analysis of DNA- and RNA-dependent DNA polymerase activity of enzyme mutants, overview [Sano 2012]
Function in Thermotoga petrophila: evolution (K4PolI is a family A DNA polymerase, phylogenetic tree) [Sano 2012]; structure modeling of K4 polymerase, overview [Sano 2012]; physiological function (reverse transcriptase is the enzyme that catalyzes DNA polymerization using RNA as a template, i.e. RNA-dependent DNA polymerase) [Sano 2012]
Variants in Thermotoga petrophila: F388A (site-directed mutagenesis, the mutant exhibits DNA-dependent and RNA-dependent DNA polymerase activities, while the wild-type enzyme is a DNA-depedent DNA polymerase) [Sano 2012]; L329A (site-directed mutagenesis, the mutant exhibits DNA-dependent and RNA-dependent DNA polymerase activities, while the wild-type enzyme is a DNA-depedent DNA polymerase) [Sano 2012]; L329A/Q384A (site-directed mutagenesis, the mutant exhibits DNA-dependent and RNA-dependent DNA polymerase activities, while the wild-type enzyme is a DNA-depedent DNA polymerase) [Sano 2012]; L329A/Y438A (site-directed mutagenesis, the mutant exhibits DNA-dependent and RNA-dependent DNA polymerase activities, while the wild-type enzyme is a DNA-depedent DNA polymerase) [Sano 2012]; M408A (site-directed mutagenesis, the mutant exhibits DNA-dependent and RNA-dependent DNA polymerase activities, while the wild-type enzyme is a DNA-depedent DNA polymerase) [Sano 2012]; Q384A (site-directed mutagenesis, the mutant exhibits DNA-dependent and RNA-dependent DNA polymerase activities, while the wild-type enzyme is a DNA-depedent DNA polymerase) [Sano 2012]; Q384A/Y438A (site-directed mutagenesis, the mutant exhibits DNA-dependent and RNA-dependent DNA polymerase activities, while the wild-type enzyme is a DNA-depedent DNA polymerase) [Sano 2012]; T326A (site-directed mutagenesis, the mutant exhibits DNA-dependent and RNA-dependent DNA polymerase activities, while the wild-type enzyme is a DNA-depedent DNA polymerase) [Sano 2012]; Y438A (site-directed mutagenesis, the mutant exhibits DNA-dependent and RNA-dependent DNA polymerase activities, while the wild-type enzyme is a DNA-depedent DNA polymerase) [Sano 2012]
Subunits in Thermotoga petrophila: structure modeling of K4 polymerase, overview [Sano 2012]
pH optimum in Thermotoga petrophila: 8-8.2 (assay at) [Sano 2012]
Cloning in Thermotoga petrophila: phylogenetic tree, expression of K4PolI in Escherichia coli [Sano 2012]
Purification in Thermotoga petrophila: recombinant K4PolI from Escherichia coli [Sano 2012]
Names used in Thermotoga petrophila: K4 polymerase [Sano 2012]; K4PolI [Sano 2012]; reverse transcriptase [Sano 2012]

Protein in Human Immunodeficiency Virus: studied in [Boileau 2008, Ananworanich 2008, Birkus 2008, Abbondanzieri 2008, Alvarez-Figueroa 2008, Bisson 2008, Zhu 2013, Yasuno 2015]
Natural substrates and products in Human Immunodeficiency Virus: reverse transcriptase supports RNA-directed DNA synthesis, DNA-directed DNA synthesis and DNA-directed RNA hydrolysis, the enzyme adopts opposite binding orientations on duplexes containing DNA or RNA primers, directing DNA synthesis or RNA hydrolysis activity respectively, binding orientation determines enzymatic activity of reverse transcriptase [Abbondanzieri 2008]
Substrates and products in Human Immunodeficiency Virus: deoxynucleoside triphosphate + DNAn -> diphosphate + DNAn+1 [Boileau 2008, Ananworanich 2008, Birkus 2008, Abbondanzieri 2008, Alvarez-Figueroa 2008, Bisson 2008]
Inhibitors (-) in Human Immunodeficiency Virus: didanosine [Boileau 2008, Ananworanich 2008]; efavirenz [Boileau 2008]; lamivudine [Boileau 2008, Ananworanich 2008]; nevirapine [Boileau 2008]; stavudine [Boileau 2008, Ananworanich 2008]; zidovudine [Boileau 2008]; Tenofovir [Ananworanich 2008]; Tenofovir (9-[(2-phosphonomethoxy)propyl]adenine) [Birkus 2008]; 2-pyridin-3-yl-1-(3,4,5-trimethoxybenzoyl)-1H-benzimidazole [Alvarez-Figueroa 2008]; 2-pyridin-3-yl-1H-benzimidazole [Alvarez-Figueroa 2008]; Hygrophorus russula RNase (RNase isolated from fruiting bodies of the edible mushroom Hygrophorus russula inhibits reverse transcriptase by 91.6% at the concentration of 2.4 mg/ml) [Zhu 2013]; 3-[11-(ethoxycarbonyl)-1,7,9,10,11,12-hexahydro-3,2-(metheno)-10-azaazuleno[1',8',7',6':3,4,5]cyclopenta[6,7]fluoreno[2,1,9,8-fghij]benzo[cd]cyclopenta[mno]acephenanthrylen-9-yl]-1-methylpyridinium (pyridinium fullerene derivative, 50% cytotoxicity above 0.05 mM) [Yasuno 2015]; 9-(pyridin-3-yl)-1,7,9,10,11,12-hexahydro-3,2-(metheno)-10-azaazuleno[1',8',7',6':3,4,5]cyclopenta[6,7]fluoreno[2,1,9,8-fghij]benzo[cd]cyclopenta[mno]acephenanthrylene-11-carboxylic acid (pyridine fullerene derivative, 50% cytotoxicity above 0.05 mM) [Yasuno 2015]
IC50 in Human Immunodeficiency Virus: 0.00464 mM for Hygrophorus russula RNase (pH not specified in the publication, temperature not specified in the publication) [Zhu 2013]; 0.00008 mM for 9-(pyridin-3-yl)-1,7,9,10,11,12-hexahydro-3,2-(metheno)-10-azaazuleno[1',8',7',6':3,4,5]cyclopenta[6,7]fluoreno[2,1,9,8-fghij]benzo[cd]cyclopenta[mno]acephenanthrylene-11-carboxylic acid (pH not specified in the publication, temperature not specified in the publication) [Yasuno 2015]; 0.00094 mM for 3-[11-(ethoxycarbonyl)-1,7,9,10,11,12-hexahydro-3,2-(metheno)-10-azaazuleno[1',8',7',6':3,4,5]cyclopenta[6,7]fluoreno[2,1,9,8-fghij]benzo[cd]cyclopenta[mno]acephenanthrylen-9-yl]-1-methylpyridinium (pH not specified in the publication, temperature not specified in the publication) [Yasuno 2015]
Localisation in Human Immunodeficiency Virus: mitochondrion [Ananworanich 2008]
Subunits in Human Immunodeficiency Virus: heterodimer (heterodimer consisting of a p51 and a p66 subunit, the latter of which contains catalytically active DNA polymerase and RNAseH domains) [Abbondanzieri 2008]
Names used in Human Immunodeficiency Virus: reverse transcriptase [Boileau 2008, Ananworanich 2008, Birkus 2008, Abbondanzieri 2008, Alvarez-Figueroa 2008, Bisson 2008]

Protein in Rous sarcoma virus: studied in [Baltimore 1970, Temin 1970, Temin 1974, Verma 1981, Dyatkina 1987]
Natural substrates and products in Rous sarcoma virus: deoxynucleoside triphosphate + DNAn -> diphosphate + DNAn+1 (enzyme plays a central role during the life cycle of a retrovirus. Temperature-sensitive mutants with a lesion in the reverse transcriptase are unable to establish infections) [Verma 1981]
Substrates and products in Rous sarcoma virus: deoxynucleoside triphosphate + DNAn -> diphosphate + DNAn+1 [Baltimore 1970, Dyatkina 1987]; deoxynucleoside triphosphate + DNAn -> diphosphate + DNAn+1 (all four deoxyribonucleotide triphosphates are required for full activity, some activity is present when only three deoxyribonucleotide triphosphates are added and 10-20% of full activity is still present with only two deoxyribonucleotide triphosphates) [Temin 1970]; deoxynucleoside triphosphate + DNAn -> diphosphate + DNAn+1 (enzyme requires a 3'-OH group on a primer and carrying out synthesis from the 5' to the 3' end of the molecule, that is by addition of nucleoside monophosphates at the 3'-OH end of the primer. Poly(rA) is almost totally inactive as a template until a primer, either poly(dT) or oligo(dT) is added) [Temin 1974]; deoxynucleoside triphosphate + DNAn -> diphosphate + DNAn+1 (the enzyme exhibits both synthetic and degradative activity, DNA polymerase and RNAse H) [Verma 1981]
Metals and ions in Rous sarcoma virus: Mg2+ [Baltimore 1970, Temin 1974]; Mn2+ [Baltimore 1970, Temin 1974]; K+ (monovalent cation is not required for activity, 20 mM KCl causes 15% stimulation) [Temin 1970]; Mg2+ (absolute requirement, optimal concentration: 10 mM) [Temin 1970]; Mn2+ (MnCl2 can substitute for MgCl2) [Temin 1970]; K+ [Temin 1974]
Activators (+) in Rous sarcoma virus: dithiothreitol [Baltimore 1970]; dithiothreitol (to observe full activity of the enzyme, it is necessary to treat the virions with a non-ionic detergent. If the treatment is at 40°C the presence of dithiothreitol is necessary to recover activity) [Temin 1970]; Nonionic detergent (to observe full activity of the enzyme, it is necessary to treat the virions with a non-ionic detergent. If the treatment is at 40°C the presence of dithiothreitol is necessary to recover activity) [Temin 1970]
Inhibitors (-) in Rous sarcoma virus: KCl (80 mM, 60% inhibition) [Temin 1970]; N-methylisatin beta-thiosemicarbazone (0.4 mM, 88% inhibition with a 70S RSV RNA template-primer and 50% inhibition with a calf thymus DNA template-primer in the presence of 1% 2-mercaptoethanol) [Temin 1974]; 2',3'-dideoxy-2',3'-dehydrothymidine 5'-triphosphate (terminates synthesis of DNA) [Dyatkina 1987]
pH optimum in Rous sarcoma virus: 7.5 (reaction with RSV RNA, poly(rA)*poly(dT) and DNA) [Temin 1974]
Temperature optimum in Rous sarcoma virus: 40-50 °C [Temin 1970]
Application in Rous sarcoma virus: synthesis (reverse transcriptase is commonly used to synthesize DNA complementary to a variety of RNA templates, synthesis of cDNA. Reverse transcriptase can utilize single-stranded DNA or RNA-DNA hybrid as template to synthesize double-stranded DNA. The reverse transcriptase, unlike the bacterial DNA polymerase, lacks the 3'-5' and 5'-3' exonuclease and can thus be efficiently used for end labeling or gap filling) [Verma 1981]

Protein in murine leukemia virus: MuLV [Verma 1977]; studied in [Temin 1974, Verma 1981, Skasko 2005, Bortolami 2008, Oz-Gleenberg 2012]
Natural substrates and products in murine leukemia virus: deoxynucleoside triphosphate + DNAn -> diphosphate + DNAn+1 (the enzyme appears to be required very early after infection to synthesize proviral DNA) [Verma 1977]; deoxynucleoside triphosphate + DNAn -> diphosphate + DNAn+1 (enzyme plays a central role during the life cycle of a retrovirus. Temperature-sensitive mutants with a lesion in the reverse transcriptase are unable to establish infections) [Verma 1981]; deoxynucleoside triphosphate + DNAn -> diphosphate + DNAn+1 [Oz-Gleenberg 2012]
Substrates and products in murine leukemia virus: deoxynucleoside triphosphate + DNAn -> diphosphate + DNAn+1 [Verma 1977, Temin 1974, Bortolami 2008]; deoxynucleoside triphosphate + DNAn -> diphosphate + DNAn+1 (the enzyme exhibits both synthetic and degradative activity, DNA polymerase and RNAse H) [Verma 1981]; deoxynucleoside triphosphate + DNAn -> diphosphate + DNAn+1 (due to its low dNTP binding affinity, the dNTP binding step becomes rate-limiting in the multiple rounds of the dNTP incorporation by MuLV RT. The active site of MuLV RT has an intrinsically low dNTP binding affinity, compared with HIV-1 RT. In addition, instead of the misinsertion step, the mismatch extension step, which varies between MuLV and HIV-1 RTs, contributes to their fidelity differences) [Skasko 2005]; reverse transcriptases perform template switches when there is a very short (two-nucleotide) complementarity between the 3' ends of the primer (donor) strand and the DNA or RNA template acceptor strands. Combined two-step clamp/DNA polymerase activity, where the initial clamp is followed by DNA synthesis, overview [Oz-Gleenberg 2012]
Metals and ions in murine leukemia virus: Mg2+ (optimal concentration is 2 mM with poly(A)-oligo(dT) as template-primer and 10 mM with poly(C)-oligo(dG) or poly(dC)-oligo(dG) as template-primer) [Verma 1977]; Mn2+ (optimal concentration is 1.0 mM with poly(A)-oligo(dT) as template-primer and 2.0 mM with poly(C)-oligo(dG) or poly(dC)-oligo(dG) as template-primer) [Verma 1977]; Mg2+ [Temin 1974]; Mn2+ [Temin 1974]
Inhibitors (-) in murine leukemia virus: 3-(2,4-dinitrophenylhydrazonomethyl) rifamycin SV [Temin 1974]; 3-piperazinoiminomethyl rifamycin SV [Temin 1974]
Function in murine leukemia virus: the MLV reverse transcriptase is stringent in the reaction parameters for clamp activity, such as the minimal complementarity length between the primer and functional template termini that sustains stable clamps, the effects of gaps between the two template strands on the clamp activity of the tested RTs, the effects of template end phosphorylations on the RT-associated clamp activities, and clamp activity with a long hairpin double-stranded primer comprising both the primer and the complementary non-functional template strands, overview. MLV RT loses all apparent activity when tested with s single-nucleotide clamp substrate. The enzyme from MIV is not able to stabilize a single-nucleotide complementarity between the duplexed P/T2 [Oz-Gleenberg 2012]
Localisation in murine leukemia virus: viral nucleocapsid [Verma 1977]
Application in murine leukemia virus: synthesis (reverse transcriptase is commonly used to synthesize DNA complementary to a variety of RNA templates, synthesis of cDNA. Reverse transcriptase can utilize single-stranded DNA or RNA-DNA hybrid as template to synthesize double-stranded DNA. The reverse transcriptase, unlike the bacterial DNA polymerase, lacks the 3'-5' and 5'-3' exonuclease and can thus be efficiently used for end labeling or gap filling) [Verma 1981]
Names used in murine leukemia virus: MuLV RT [Skasko 2005]; reverse transcriptase [Bortolami 2008, Oz-Gleenberg 2012]

Protein in feline leukemia virus: studied in [Operario 2005]
Substrates and products in feline leukemia virus: dATP + DNAn -> diphosphate + DNAn+1 [Operario 2005]; dCTP + DNAn -> diphosphate + DNAn+1 [Operario 2005]; deoxynucleoside triphosphate + DNAn -> diphosphate + DNAn+1 [Operario 2005]; dGTP + DNAn -> diphosphate + DNAn+1 [Operario 2005]; dTTP + poly(rA)/(dT)18 -> ? [Operario 2005]
Metals and ions in feline leukemia virus: Mn2+ (enzyme can effectively use Mn2+ at 0.05 mM, enzyme does not efficiently use Mg2+) [Operario 2005]
Inhibitors (-) in feline leukemia virus: 3'-azido-3'deoxythymidine 5'-triphosphate (IC50: 0.06 mM) [Operario 2005]; ddATP (0.28 mM) [Operario 2005]
IC50 in feline leukemia virus: 0.06 mM for 3'-azido-3'deoxythymidine 5'-triphosphate (IC50: 0.06 mM) [Operario 2005]
KM in feline leukemia virus: 0.000936 mM for dGTP [Operario 2005]; 0.00148 mM for dCTP [Operario 2005]; 0.00255 mM for dTTP [Operario 2005]; 0.004674 mM for dATP [Operario 2005]
kcat in feline leukemia virus: 0.15 s-1 for dCTP [Operario 2005]; 0.17 s-1 for dTTP [Operario 2005]; 0.18 s-1 for dATP [Operario 2005]; 0.56 s-1 for dGTP [Operario 2005]
Names used in feline leukemia virus: FeLV RT [Operario 2005]

Protein in Streptococcus agalactiae: studied in [Bahrami 2008]
Substrates and products in Streptococcus agalactiae: 2'-deoxyadenosine 5'-triphosphate + DNAn -> diphosphate + DNAn+1 [Bahrami 2008]; 2'-deoxycytidine 5'-triphosphate + DNAn -> diphosphate + DNAn+1 [Bahrami 2008]; 2'-deoxyguanosine 5'-triphosphate + DNAn -> diphosphate + DNAn+1 [Bahrami 2008]; 2'-deoxythymidine 5'-triphosphate + DNAn -> diphosphate + DNAn+1 [Bahrami 2008]; no saturation is observed for extension on DNA templates [Bahrami 2008]
KM in Streptococcus agalactiae: 0.00035 mM for deoxy-5'-CTP (at 37°C) [Bahrami 2008]; 0.0021 mM for 2'-deoxyadenosine 5'-triphosphate (at 37°C) [Bahrami 2008]; 0.0046 mM for 2'-deoxythymidine 5'-triphosphate (at 37°C) [Bahrami 2008]; 0.028 mM for 2'-deoxyguanosine 5'-triphosphate (at 37°C) [Bahrami 2008]
kcat in Streptococcus agalactiae: 0.0117 s-1 for deoxy-5'-CTP (at 37°C) [Bahrami 2008]; 0.0265 s-1 for 2'-deoxyadenosine 5'-triphosphate (at 37°C) [Bahrami 2008]; 0.034 s-1 for 2'-deoxythymidine 5'-triphosphate (at 37°C) [Bahrami 2008]; 1.33 s-1 for 2'-deoxyguanosine 5'-triphosphate (at 37°C) [Bahrami 2008]
Molecular weight in Streptococcus agalactiae: 103000 Da (gel filtration) [Bahrami 2008]
Cloning in Streptococcus agalactiae: expressed in Escherichia coli strain Bli5 [Bahrami 2008]
Purification in Streptococcus agalactiae: HisTrap column chromatography [Bahrami 2008]
Names used in Streptococcus agalactiae: DNA polymerase I [Bahrami 2008]; RNA-dependent DNA polymerase [Bahrami 2008]

References:
[Baltimore 1970] Baltimore, D. RNA-dependent DNA polymerase in virions of RNA tumour viruses (1970), Nature, 226, 1209-1211.
[Temin 1970] Temin, H.M.; Mizutani, S. RNA-dependent DNA polymerase in virions of Rous sarcoma virus (1970), Nature, 226, 1211-1213.
[Verma 1977] Verma, I.M. The reverse transcriptase (1977), Biochim. Biophys. Acta, 473, 1-38.
[Temin 1974] Temin, H.M.; Mizutani, S. RNA tumor virus DNA polymerases (1974), The Enzymes, 3rd Ed. (Boyer, P. D. , ed. ), 10, 211-235.
[Verma 1981] Verma, I.M. Reverse transcriptase (1981), The Enzymes, 3rd Ed. (Boyer, P. D. , ed. ), 14, 87-103.
[Dyatkina 1987] Dyatkina, N.; Minassian, S.; Kukhanova, M.; Krayevsky, A.; von Janta-Lipinsky, M.; Chidgeavadze, Z.; Beabealashvilli, R. Properties of 2,3-dideoxy-2,3-dehydrothymidine 5-triphosphate in terminating DNA synthesis catalyzed by several different DNA polymerases (1987), FEBS Lett., 219, 151-155.
[Amacker 1995] Amacker, M.; Hottiger, M.; Hubscher, U. Feline immunodeficiency virus reverse transcriptase: expression, functional characterization, and reconstitution of the 66- and 51-kilodalton subunits (1995), J. Virol., 69, 6273-6279.
[Skasko 2005] Skasko, M.; Weiss, K.K.; Reynolds, H.M.; Jamburuthugoda, V.; Lee, K.; Kim, B. Mechanistic differences in RNA-dependent DNA polymerization and fidelity between murine leukemia virus and HIV-1 reverse transcriptases (2005), J. Biol. Chem., 280, 12190-12200.
[Lin 2005] Lin, X.; Ma, Z.M.; Yao, X.; He, L.F.; Yuan, Z.H.; Ding, J.P.; Wen, Y.M. Substitution of proline 306 in the reverse transcriptase domain of hepatitis B virus regulates replication (2005), J. Gen. Virol., 86, 85-90.
[Operario 2005] Operario, D.J.; Reynolds, H.M.; Kim, B. Comparison of DNA polymerase activities between recombinant feline immunodeficiency and leukemia virus reverse transcriptases (2005), Virology, 335, 106-121.
[Bahrami 2008] Bahrami, F.; Jestin, J.L. Streptococcus agalactiae DNA polymerase I is an efficient reverse transcriptase (2008), Biochimie, 90, 1796-1799.
[Boileau 2008] Boileau, C.; Nguyen, V.K.; Sylla, M.; Machouf, N.; Chamberland, A.; Traore, H.A.; Niamba, P.A.; Diallo, I.; Maiga, M.; Cisse, M.; Rashed, S.; Tremblay, C. Low prevalence of detectable HIV plasma viremia in patients treated with antiretroviral therapy in Burkina Faso and Mali (2008), J. Acquir. Immune Defic. Syndr., 48, 476-484.
[Ananworanich 2008] Ananworanich, J.; Nuesch, R.; Cote, H.C.; Kerr, S.J.; Hill, A.; Jupimai, T.; Laopraynak, N.; Saenawat, S.; Ruxrungtham, K.; Hirschel, B. Changes in metabolic toxicity after switching from stavudine/didanosine to tenofovir/lamivudine - a Staccato trial substudy (2008), J. Antimicrob. Chemother., 61, 1340-1343.
[Bottecchia 2008] Bottecchia, M.; Ikuta, N.; Niel, C.; Araujo, N.M.; O, K.M.; Gomes, S.A. Lamivudine resistance and other mutations in the polymerase and surface antigen genes of hepatitis B virus associated with a fatal hepatic failure case (2008), J. Gastroenterol. Hepatol., 23, 67-72.
[Baba 2008] Baba, K.; Goto-Koshino, Y.; Mizukoshi, F.; Setoguchi-Mukai, A.; Fujino, Y.; Ohno, K.; Tsujimoto, H. Inhibition of the replication of feline immunodeficiency virus by lentiviral vector-mediated RNA interference in feline cell lines (2008), J. Vet. Med. Sci., 70, 777-783.
[Bortolami 2008] Bortolami, M.; Kotsafti, A.; Cardin, R.; Farinati, F. Fas /FasL system, IL-1beta expression and apoptosis in chronic HBV and HCV liver disease (2008), J. Viral Hepat., 15, 515-522.
[Birkus 2008] Birkus, G.; Kutty, N.; He, G.X.; Mulato, A.; Lee, W.; McDermott, M.; Cihlar, T. Activation of 9-[(R)-2-[[(S)-[[(S)-1-(isopropoxycarbonyl)ethyl]amino] phenoxyphosphinyl]-methoxy]propyl]adenine (GS-7340) and other tenofovir phosphonoamidate prodrugs by human proteases (2008), Mol. Pharmacol., 74, 92-100.
[Abbondanzieri 2008] Abbondanzieri, E.A.; Bokinsky, G.; Rausch, J.W.; Zhang, J.X.; Le Grice, S.F.; Zhuang, X. Dynamic binding orientations direct activity of HIV reverse transcriptase (2008), Nature, 453, 184-189.
[Alvarez-Figueroa 2008] Alvarez-Figueroa, M.J.; Pessoa-Mahana, C.D.; Gonzalez-Bustamante, D.A. Influence of lipophilia and of the vehicle used in the transdermal absorption of novel benzimidazole compounds with possible anti-HIV activity (2008), Pharm. Dev. Technol., 13, 127-133.
[Bisson 2008] Bisson, G.P.; Gross, R.; Bellamy, S.; Chittams, J.; Hislop, M.; Regensberg, L.; Frank, I.; Maartens, G.; Nachega, J.B. Pharmacy refill adherence compared with CD4 count changes for monitoring HIV-infected adults on antiretroviral therapy (2008), PLoS Med., 5, e109.
[Pandeya 2011] Pandeya, D.; Yang, Y.; Hong, S. Active recombinant reverse transcriptase domain of human hepatitis B virus polymerase (2011), Biomed. Res., 22, 381-386.
[Oz-Gleenberg 2012] Oz-Gleenberg, I.; Herzig, E.; Voronin, N.; Hizi, A. Substrate variations that affect the nucleic acid clamp activity of reverse transcriptases (2012), FEBS J., 279, 1894-1903.
[Sano 2012] Sano, S.; Yamada, Y.; Shinkawa, T.; Kato, S.; Okada, T.; Higashibata, H.; Fujiwara, S. Mutations to create thermostable reverse transcriptase with bacterial family A DNA polymerase from Thermotoga petrophila K4 (2012), J. Biosci. Bioeng., 113, 315-321.
[Ndongwe 2012] Ndongwe, T.P.; Adedeji, A.O.; Michailidis, E.; Ong, Y.T.; Hachiya, A.; Marchand, B.; Ryan, E.M.; Rai, D.K.; Kirby, K.A.; Whatley, A.S.; Burke, D.H.; Johnson, M.; Ding, S.; Zheng, Y.M.; Liu, S.L.; Kodama, E.; Delviks-Frankenberry, K.A.; Pathak, V.K.; Mitsuya, H.; Parniak, M.A.; Singh, K.; Sarafianos, S.G. Biochemical, inhibition and inhibitor resistance studies of xenotropic murine leukemia virus-related virus reverse transcriptase (2012), Nucleic Acids Res., 40, 345-359.
[Zhu 2013] Zhu, M.; Xu, L.; Chen, X.; Ma, Z.; Wang, H.; Ng, T.B. A novel ribonuclease with HIV-1 reverse transcriptase inhibitory activity from the edible mushroom Hygrophorus russula (2013), Appl. Biochem. Biotechnol., 170, 219-230.
[Yasuno 2015] Yasuno, T.; Ohe, T.; Takahashi, K.; Nakamura, S.; Mashino, T. The human immunodeficiency virus-reverse transcriptase inhibition activity of novel pyridine/pyridinium-type fullerene derivatives (2015), Bioorg. Med. Chem. Lett., 25, 3226-3229.